3,5-di-tert-butyl-4-hydroxybenzoic acid
Homo sapiens, Comparative Toxicogenomics Database, MeSH C062323

Effects on cell and tissue processes:
- 3,5-di-tert-butyl-4-hydroxybenzoic acid affects negative regulation of oogenesis, in Ovary (PMID 37267061)
